Ortholog: protein FAM8A1
KEGG ortholog K28402
Symbol: FAM8A1

[Functional classification]
- KEGG Orthology (KO) > Brite Hierarchies > Protein families: genetic information processing > Membrane trafficking
- Membrane trafficking > Endoplasmic reticulum (ER) - Golgi transport > Others > Others

[Genes in model organisms]
- Homo sapiens (human): FAM8A1
- Mus musculus (house mouse): Fam8a1
- Drosophila melanogaster (fruit fly): CG8237
- Caenorhabditis elegans (nematode): F48B9.8
- Rattus norvegicus (rat): Fam8a1
- Danio rerio (zebrafish): fam8a1a, fam8a1b

[Cross-references]
- TC: 2.A.133.1.4

[References]
- Schulz J et al. Conserved cytoplasmic domains promote Hrd1 ubiquitin ligase complex formation for ER-associated degradation (ERAD). J Cell Sci 130:3322-3335 (2017) PMID:28827405
- Jamain S et al. Transduction of the human gene FAM8A1 by endogenous retrovirus during primate evolution. Genomics 78:38-45 (2001) PMID:11707071
